rybA-mntS
Escherichia coli K-12 MG1655, RegulonDB 14.5

Location: 852725-853064, reverse strand
Promoter sequences: the transcription start is the capital letter

Genes in order:
1. mntS (b4705): small protein MntS
2. rybA (b4416): small RNA RybA

Transcription units:
- mntS, rybA, from promoter rybAp (sigma70), start 0 from rybA, sequence aaccagagttgcgaaggtacaaaaaattaacgttttagcaatagctatataatatagcctGtgctatatctgtatgtaatg; repressed by MntR. Strong evidence, PMID 21908668, 22336764.
